Peptidoglycan biosynthesis in Francisella tularensis subsp. holarctica (strain OSU18)

Class: Cell wall biogenesis

Member: D-alanine--D-alanine ligase, gene ddl (FTH_1833), UniProt Q0BK01, EC 6.3.2.4
  2 D-alanine + ATP = D-alanyl-D-alanine + ADP + phosphate + H(+) [RHEA:11224]
  Cofactors: Mg(2+), Mn(2+)
  Location: Cytoplasm
  Function: Cell wall formation.
  Evidence for the pathway: by sequence model
Member: Phospho-N-acetylmuramoyl-pentapeptide-transferase, gene mraY (FTH_1562), UniProt Q0BKM7, EC 2.7.8.13
  UDP-N-acetyl-alpha-D-muramoyl-L-alanyl-gamma-D-glutamyl-meso-2,6-diaminopimeloyl-D-alanyl-D-alanine + di-trans,octa-cis-undecaprenyl phosphate = di-trans,octa-cis-undecaprenyl diphospho-N-acetyl-alpha-D-muramoyl-L-alanyl-D-glutamyl-meso-2,6-diaminopimeloyl-D-alanyl-D-alanine + UMP [RHEA:28386]
  Cofactors: Mg(2+)
  Location: Cell inner membrane; Multi-pass membrane protein
  Function: Catalyzes the initial step of the lipid cycle reactions in the biosynthesis of the cell wall peptidoglycan: transfers peptidoglycan precursor phospho-MurNAc-pentapeptide from UDP-MurNAc-pentapeptide onto the lipid carrier undecaprenyl phosphate, yielding undecaprenyl-pyrophosphoryl-MurNAc-pentapeptide, known as lipid I.
  Evidence for the pathway: by sequence model
Member: UDP-N-acetylmuramoylalanine--D-glutamate ligase, gene murD (FTH_1561), UniProt Q0BKM8, EC 6.3.2.9
  UDP-N-acetyl-alpha-D-muramoyl-L-alanine + D-glutamate + ATP = UDP-N-acetyl-alpha-D-muramoyl-L-alanyl-D-glutamate + ADP + phosphate + H(+) [RHEA:16429]
  Location: Cytoplasm
  Function: Cell wall formation. Catalyzes the addition of glutamate to the nucleotide precursor UDP-N-acetylmuramoyl-L-alanine (UMA).
  Evidence for the pathway: by sequence model
Member: UDP-N-acetylglucosamine--N-acetylmuramyl-(pentapeptide) pyrophosphoryl-undecaprenol N-acetylglucosamine transferase, gene murG (FTH_1373), UniProt Q0BL37, EC 2.4.1.227
  di-trans,octa-cis-undecaprenyl diphospho-N-acetyl-alpha-D-muramoyl-L-alanyl-D-glutamyl-meso-2,6-diaminopimeloyl-D-alanyl-D-alanine + UDP-N-acetyl-alpha-D-glucosamine = di-trans,octa-cis-undecaprenyl diphospho-[N-acetyl-alpha-D-glucosaminyl-(1->4)]-N-acetyl-alpha-D-muramoyl-L-alanyl-D-glutamyl-meso-2,6-diaminopimeloyl-D-alanyl-D-alanine + UDP + H(+) [RHEA:31227]
  Location: Cell inner membrane; Peripheral membrane protein; Cytoplasmic side
  Evidence for the pathway: by sequence model
